Drugs targeting KIT in the SCF-KIT Signaling pathway
Visualization of drug target interactions in the contexts of pathways and networks with ReactomeFIViz. Aurora S. Blucher, et al. F1000Res. 2019;8:908. PMC6644836, F3

Drug-target interactions were fetched from the Cancer Targetome and supported with multiple assay types having values <= 100 nM.
